iEC042_1314: Aromatic Acid Breakdown
Organism: Escherichia coli 042
1 reaction and 4 genes.

- Phenylacetic acid [extracellular space] <=> Phenylacetic acid [periplasm]. Phenylacetic acid transport via outer membrane porin, encoded by phoE or ompF or ompN or ompC.